MNXR121423: reaction in the MetaNetX namespace

Reaction: 4'-O-methylnorbelladine + a reduced flavin + O2 = an oxidized flavin + N-Demethylnarwedine + 2 H2O
Not balanced or not checked.
EC numbers: 1.14.19

The same reaction in each source database:
- MetaCyc RXN-18123: 4'-O-methylnorbelladine + dioxygen + a reduced [NADPH-hemoprotein reductase] => N-demethylnarwedine + 2 H2O + an oxidized [NADPH-hemoprotein reductase]
